Participants:
- (3R)-hydroxyhexadecanoyl-CoA [(R)-3-hydroxypalmitoyl-CoA(4−)]: CHEBI:74278; formula C37H62N7O18P3S, charge -4; SMILES CCCCCCCCCCCCC[C@@H](O)CC(=O)SCCNC(=O)CCNC(=O)[C@H](O)C(C)(C)COP(=O)([O-])OP(=O)([O-])OC[C@H]1O[C@@H](n2cnc3c(N)ncnc32)[C@H](O)[C@@H]1OP(=O)([O-])[O-]
- (2E)-hexadecenoyl-CoA [(E)-hexadec-2-enoyl-CoA(4−)]: CHEBI:61526; formula C37H60N7O17P3S, charge -4; SMILES CCCCCCCCCCCCC/C=C/C(=O)SCCNC(=O)CCNC(=O)[C@H](O)C(C)(C)COP(=O)([O-])OP(=O)([O-])OC[C@H]1O[C@@H](n2cnc3c(N)ncnc32)[C@H](O)[C@@H]1OP(=O)([O-])[O-]
- H2O [water]: CHEBI:15377; formula H2O, charge 0; SMILES O
Reaction SMILES (left to right): CCCCCCCCCCCCC[C@@H](O)CC(=O)SCCNC(=O)CCNC(=O)[C@H](O)C(C)(C)COP(=O)([O-])OP(=O)([O-])OC[C@H]1O[C@@H](N2C=NC3=C2N=CN=C3N)[C@H](O)[C@@H]1OP(=O)([O-])[O-]>>CCCCCCCCCCCCC/C=C/C(=O)SCCNC(=O)CCNC(=O)[C@H](O)C(C)(C)COP(=O)([O-])OP(=O)([O-])OC[C@H]1O[C@@H](N2C=NC3=C2N=CN=C3N)[C@H](O)[C@@H]1OP(=O)([O-])[O-].[H]O[H]
Status: approved, chemically balanced.

Enzymes curated in Swiss-Prot (24 proteins, 12 organisms):
- Homo sapiens (Human): HACD1, Very-long-chain (3R)-3-hydroxyacyl-CoA dehydratase 1 (B0YJ81; physiological direction left-to-right; experimental; PMID:18554506); HSD17B4, Peroxisomal multifunctional enzyme type 2 (P51659; physiological direction right-to-left; experimental; PMID:15060085); HACD4, Very-long-chain (3R)-3-hydroxyacyl-CoA dehydratase 4 (Q5VWC8; physiological direction left-to-right; experimental; PMID:18554506); HACD2, Very-long-chain (3R)-3-hydroxyacyl-CoA dehydratase 2 (Q6Y1H2; physiological direction left-to-right; experimental; PMID:18554506); HACD3, Very-long-chain (3R)-3-hydroxyacyl-CoA dehydratase 3 (Q9P035; physiological direction left-to-right; experimental; PMID:18554506)
- Mycobacterium tuberculosis (strain ATCC 25618 / H37Rv): htdY, 3-hydroxyacyl-thioester dehydratase Y (I6YBZ8; experimental; PMID:17240207); htdX, 3-hydroxyacyl-thioester dehydratase X (O53664; experimental; PMID:20511508)
- Saccharomyces cerevisiae (strain ATCC 204508 / S288c) (Baker's yeast): PHS1, Very-long-chain (3R)-3-hydroxyacyl-CoA dehydratase PHS1 (P40857; physiological direction left-to-right; experimental; PMID:23416297)
- Bos taurus (Bovine): HACD3, Very-long-chain (3R)-3-hydroxyacyl-CoA dehydratase 3 (A7YY55; physiological direction left-to-right; by similarity); HACD4, Very-long-chain (3R)-3-hydroxyacyl-CoA dehydratase 4 (Q0P5C7; physiological direction left-to-right; by similarity); HACD2, Very-long-chain (3R)-3-hydroxyacyl-CoA dehydratase 2 (Q2KIP8; physiological direction left-to-right; by similarity)
- Canis lupus familiaris (Dog) (Canis familiaris): HACD1, Very-long-chain (3R)-3-hydroxyacyl-CoA dehydratase 1 (Q4W1W1; physiological direction left-to-right; by similarity)
- Danio rerio (Zebrafish) (Brachydanio rerio): hacd3, Very-long-chain (3R)-3-hydroxyacyl-CoA dehydratase (Q7SY06; physiological direction left-to-right; by similarity)
- Gallus gallus (Chicken): HACD3, Very-long-chain (3R)-3-hydroxyacyl-CoA dehydratase (Q5ZM57; physiological direction left-to-right; by similarity)
- Mus musculus (Mouse): Hacd4, Very-long-chain (3R)-3-hydroxyacyl-CoA dehydratase 4 (A2AKM2; physiological direction left-to-right; by similarity); Hsd17b4, Peroxisomal multifunctional enzyme type 2 (P51660; physiological direction right-to-left; by similarity); Hacd3, Very-long-chain (3R)-3-hydroxyacyl-CoA dehydratase 3 (Q8K2C9; physiological direction left-to-right; by similarity); Hacd2, Very-long-chain (3R)-3-hydroxyacyl-CoA dehydratase 2 (Q9D3B1; physiological direction left-to-right; by similarity); Hacd1, Very-long-chain (3R)-3-hydroxyacyl-CoA dehydratase 1 (Q9QY80; physiological direction left-to-right; by similarity)
- Ovis aries (Sheep): HACD1, Very-long-chain (3R)-3-hydroxyacyl-CoA dehydratase 1 (Q9N1R5; physiological direction left-to-right; by similarity)
- Pongo abelii (Sumatran orangutan) (Pongo pygmaeus abelii): HACD3, Very-long-chain (3R)-3-hydroxyacyl-CoA dehydratase 3 (Q5NVQ2; physiological direction left-to-right; by similarity); HACD2, Very-long-chain (3R)-3-hydroxyacyl-CoA dehydratase 2 (Q5RBK3; physiological direction left-to-right; by similarity)
- Rattus norvegicus (Rat): Hsd17b4, Peroxisomal multifunctional enzyme type 2 (P97852; physiological direction right-to-left; by similarity)
- Xenopus laevis (African clawed frog): hacd4, Very-long-chain (3R)-3-hydroxyacyl-CoA dehydratase (Q6GNB5; physiological direction left-to-right; by similarity)

Literature: PMID:17804795, PMID:23933735, PMID:17240207, PMID:18554506, PMID:20511508, PMID:15060085

These participants make up RHEA:39159: (3R)-hydroxyhexadecanoyl-CoA = (2E)-hexadecenoyl-CoA + H2O
Gene Ontology function: GO:0080023 (2E)-enoyl-CoA hydratase activity
Specific form of: a long-chain (3R)-hydroxyacyl-CoA = a long-chain (2E)-enoyl-CoA + H2O (RHEA:78931)
